Regulator: MAP4K1
Type: protein
Organism: Homo sapiens
Identifier: Q92918
Protein name: Mitogen-activated protein kinase kinase kinase kinase 1

Targets:
1. MAP4K1 up-regulates MAP3K7 (indirect). PMID 10224067
2. MAP4K1 up-regulates MAPK8 (indirect). PMID 8824585
3. MAP4K1 down-regulates T_cell_activation (phenotype) (indirect). PMID 17353368
4. MAP4K1 up-regulates the activity of CARD11 by phosphorylation at Ser556, Ser559, Ser558. PMID 19706536
5. MAP4K1 up-regulates LCP2 by phosphorylation at Ser376. PMID 17353368
6. MAP4K1 up-regulates MAP3K1 by phosphorylation. PMID 8824585
7. MAP4K1 up-regulates MAP3K11 by phosphorylation at Ser281. PMID 11053428
8. MAP4K1 up-regulates MAP4K1 by phosphorylation at Thr165. PMID 15743830
9. MAP4K1 up-regulates the activity of PSMD2 by phosphorylation at Ser361. PMID 31843888
10. MAP4K1 down-regulates the activity of GRAP2 by phosphorylation. PMID 22105350
11. MAP4K1 down-regulates the activity of LCP2 by phosphorylation at Ser376. PMID 17353368